Periplasmic dipeptide transport protein (dppA, b3544, UniProt P23847); also called Dipeptide-binding protein, DBP

Organism: Escherichia coli K-12 MG1655
Location: Periplasm
General function: Involved in transporter activity
Specific function: Dipeptide-binding protein of a transport system that can be subject to osmotic shock. DppA is also required for peptide chemotaxis

Reactions
Homocarnosine + Adenosine triphosphate + Water => Homocarnosine + Adenosine diphosphate + Phosphate + Hydrogen ion + ADP

Metabolites
Adenosine triphosphate; ADP; Cysteinylglycine; D-Alanyl-D-alanine; Homocarnosine; Hydrogen ion; L-Prolinylglycine; Phosphate; Water

Gene Ontology
Function: transporter activity
Process: establishment of localization; transport

References
PMID 7536291, PMID 1956284, PMID 9278503, PMID 8563629, PMID 16738553, PMID 9298646, PMID 8527431, PMID 1702779, PMID 8041620, PMID 9600841